Pathway: AMP biosynthesis via salvage pathway
Organism: Shewanella sp. (strain W3-18-1)

Class: Purine metabolism

Sub-pathway: AMP from ADP
Step 1 of 1: Adenylate kinase, gene adk (Sputw3181_1711), UniProt A1RIQ3, EC 2.7.4.3
  AMP + ATP = 2 ADP [RHEA:12973]
  Location: Cytoplasm
  Function: Catalyzes the reversible transfer of the terminal phosphate group between ATP and AMP. Plays an important role in cellular energy homeostasis and in adenine nucleotide metabolism.
  Evidence for the pathway: by sequence model

Sub-pathway: AMP from adenine
Step 1 of 1: Adenine phosphoribosyltransferase, gene apt (Sputw3181_1705), UniProt A1RIP7, EC 2.4.2.7
  AMP + diphosphate = 5-phospho-alpha-D-ribose 1-diphosphate + adenine [RHEA:16609]
  Location: Cytoplasm
  Evidence for the pathway: by sequence model
